MNXR179360: ICOSANOYL-COA-SYNTHASE-RXN-(NAD)

Reaction: 2 NADH (MNXM10) + octadecanoyl-CoA (MNXM1104352) + malonyl-CoA (MNXM1106093) = eicosanoyl-CoA (MNXM1103962) + CO2 (MNXM13) + CoA (MNXM727276) + 2 NAD(+) (MNXM8)
Not balanced or not checked.
Compounds:
- NADH (MNXM10; chebi:57945), C21H27N7O14P2, charge -2, SMILES NC(=O)C1=CN([C@@H]2O[C@H](COP(=O)([O-])OP(=O)([O-])OC[C@H]3O[C@@H](N4C=NC5=C4N=CN=C5N)[C@H](O)[C@@H]3O)[C@@H](O)[C@H]2O)C=CC1
- octadecanoyl-CoA (MNXM1104352; chebi:57394), C39H66N7O17P3S, charge -4, SMILES CCCCCCCCCCCCCCCCCC(=O)SCCNC(=O)CCNC(=O)[C@H](O)C(C)(C)COP(=O)([O-])OP(=O)([O-])OC[C@H]1O[C@@H](N2C=NC3=C2N=CN=C3N)[C@H](O)[C@@H]1OP(=O)([O-])[O-]
- malonyl-CoA (MNXM1106093; chebi:57384), C24H33N7O19P3S, charge -5, SMILES CC(C)(COP(=O)([O-])OP(=O)([O-])OC[C@H]1O[C@@H](N2C=NC3=C2N=CN=C3N)[C@H](O)[C@@H]1OP(=O)([O-])[O-])[C@@H](O)C(=O)NCCC(=O)NCCSC(=O)CC(=O)[O-]
- eicosanoyl-CoA (MNXM1103962; chebi:57380), C41H70N7O17P3S, charge -4, SMILES CCCCCCCCCCCCCCCCCCCC(=O)SCCNC(=O)CCNC(=O)[C@H](O)C(C)(C)COP(=O)([O-])OP(=O)([O-])OC[C@H]1O[C@@H](N2C=NC3=C2N=CN=C3N)[C@H](O)[C@@H]1OP(=O)([O-])[O-]
- CO2 (MNXM13; chebi:16526), CO2, charge 0, SMILES O=C=O
- CoA (MNXM727276; chebi:57287), C21H32N7O16P3S, charge -4, SMILES CC(C)(COP(=O)([O-])OP(=O)([O-])OC[C@H]1O[C@@H](N2C=NC3=C2N=CN=C3N)[C@H](O)[C@@H]1OP(=O)([O-])[O-])[C@@H](O)C(=O)NCCC(=O)NCCS
- NAD(+) (MNXM8; chebi:57540), C21H26N7O14P2, charge -1, SMILES NC(=O)C1=CC=C[N+]([C@@H]2O[C@H](COP(=O)([O-])OP(=O)([O-])OC[C@H]3O[C@@H](N4C=NC5=C4N=CN=C5N)[C@H](O)[C@@H]3O)[C@@H](O)[C@H]2O)=C1

The same reaction in each source database:
- ModelSEED rxn30704 (ICOSANOYL-COA-SYNTHASE-RXN-(NAD); reac_436): 2 NADH + Malonyl-CoA + strcoa = 2 NAD + CoA + CO2 + Icosanoyl-CoA
